Kinetic measurements of one enzymatic reaction
Homo sapiens: aromatic-L-amino-acid decarboxylase (EC 4.1.1.28), DDC (P20711). Source: Molecular insights into the pathogenicity of variants associated with the aromatic amino acid decarboxylase deficiency (PMID 21541720).
  forward direction

Reaction: L-Dopa + holo-DDC <-> Enzyme-ligand complex (SABIO-RK)